beta-D-Ribf-(1->4)-beta-D-Gal-(1->3)-alpha-D-GalNAc-diphospho-ditrans,octacis-undecaprenol (cpd47283) in ModelSEED biochemistry

formula C74H121NO21P2, charge -2, mass 1422.712; SMILES CC(=O)N[C@H]1[C@@H](OP(=O)([O-])OP(=O)([O-])OC/C=C(/C)CC/C=C(/C)CC/C=C(/C)CC/C=C(/C)CC/C=C(/C)CC/C=C(/C)CC/C=C(/C)CC/C=C(/C)CC/C=C(\C)CC/C=C(\C)CCC=C(C)C)O[C@H](CO)[C@H](O)[C@@H]1O[C@@H]1O[C@H](CO)[C@H](O[C@@H]2O[C@H](CO)[C@@H](O)[C@H]2O)[C@H](O)[C@H]1O; InChIKey KDCKMFKGBGABHN-BYNWCADDSA-L

Synonyms: beta-D-ribofuranosyl-(1->4)-beta-D-galactosyl-(1->3)-N-acetyl-alpha-D-galactosaminyl-diphospho-ditrans,octacis-undecaprenol

MetaCyc CPD-23821

Formed in:
- beta-D-Gal-(1->3)-alpha-D-GalNAc-diphospho-ditrans,octacis-undecaprenol + an NDP-D-ribose <=> Nucleoside-Diphosphates + beta-D-Ribf-(1->4)-beta-D-Gal-(1->3)-alpha-D-GalNAc-diphospho-ditrans,octacis-undecaprenol (rxn60713)
Consumed in:
- dTDP-3-acetamido-3,6-dideoxy-alpha-D-glucopyranose + beta-D-Ribf-(1->4)-beta-D-Gal-(1->3)-alpha-D-GalNAc-diphospho-ditrans,octacis-undecaprenol <=> H+ + dTDP + beta-D-Qui3NAc-(1->3)-beta-D-Ribf-(1->4)-beta-D-Gal-(1->3)-alpha-D-GalNAc-PP-Und (rxn58648)